MNXR194102: oxazoline synthase

Reaction: (S,S)-2-(C-substituted-aminomethyl)-4-acyl-5-methyl-2-oxazoline-[protein] (MNXM1134985) + ADP (MNXM40333) + phosphate (MNXM9) = L-amino acyl-L-threonyl-[protein] (MNXM1134989) + ATP (MNXM3)
Not balanced or not checked.
EC numbers: 6.2.2.2 (oxazoline synthase)

The same reaction in each source database:
- Rhea 63344: L-amino acyl-L-threonyl-[protein] + ATP = (S,S)-2-(C-substituted-aminomethyl)-4-acyl-5-methyl-2-oxazoline-[protein] + ADP + phosphate + H(+)
